A KEGG ortholog group

## Reactions catalysed
- GTP + Gentamicin C <=> GDP + Gentamicin C 2''-phosphate (R11229)

## Functional classification
- KEGG Orthology (KO) > Brite Hierarchies > Protein families: signaling and cellular processes > Antimicrobial resistance genes
- Enzymes > 2. Transferases > 2.7  Transferring phosphorus-containing groups > 2.7.1  Phosphotransferases with an alcohol group as acceptor > 2.7.1.190  this ortholog
- Antimicrobial resistance genes > Gene variants > Aminoglycoside resistance genes > O-Phosphotransferases

Name of this ortholog: aminoglycoside 2''-phosphotransferase
KEGG ortholog K17910
Symbol: aphD
EC: 2.7.1.190

## References
- Shaw KJ et al. Molecular genetics of aminoglycoside resistance genes and familial relationships of the aminoglycoside-modifying enzymes. Microbiol Rev 57:138-63 (1993) PMID:8385262
